A compound

Properties:
  Formula: C45H65N3O6
  Exact mass: 743.4873
  Mol weight: 744.01

Name of this compound: Pilocereine
KEGG compound C09609

Cross-references:
  CAS: 2552-47-8
  PubChem: 11800
  KNApSAcK: C00001903
  NIKKAJI: J7.612K
